Protein nitrosylation and denitrosylation

Organism: Plasmodium falciparum 3D7
Source: Malaria Parasite Metabolic Pathways (MPMP)

Category: Biochemistry > Post-translational - Single amino acid modification

Proteins in the map:
- TrxR (EC 1.8.1.9): PF3D7_0923800 (thioredoxin reductase)
